Possible Homo sapiens genes, matched automatically to the figure's text: FAS, CD14, BAS, TRAF2, TAB2, PROC, DAXX, GCK, HP, MPI, NLK, TRO, NEB, MAX, MEF2C, SRF

Caption: MAPK signaling pathway.
Paper: Potential therapeutic targets and biological mechanisms of Centella asiatica on hepatic fibrosis: a study of network pharmacology. Yuli Fan, et al. Ann Transl Med. 2021 Jun;9(11):932. PMC8263891, F5
Pathway figure: Therapeutic targets and biological mechanisms of Centella asiatica on hepatic fibrosis: a study of network pharmacology
